COPS7B: pathway-derived functional interactions
Reactome functional interaction network. Organism: Homo sapiens.

COPS7B acts on [catalysis, same complex] CUL4A, CUL4B, DDB1, DDB2, ERCC8, RBX1.
COPS7B acts on [catalysis] ANKRD9, ASB1, ASB10, ASB11, ASB12, ASB13, ASB14, ASB15, ASB16, ASB17, ASB18, ASB2, ASB3, ASB4, ASB5, ASB6, ASB7, ASB8, ASB9, BTBD1, BTBD6, BTRC, CCDC22, CCNF, CISH, COMMD1, COP1, CUL1, CUL2, CUL3, CUL5, DCAF10, DCAF11, DCAF13, DCAF16, DCAF17, DCAF4, DCAF5, DCAF6, DCAF7, DCAF8, DCUN1D1, DDA1, DTL, ELOB, ELOC, FBXL12, FBXL13, FBXL14, FBXL15, FBXL16, FBXL18, FBXL19, FBXL20, FBXL21P, FBXL22, FBXL3, FBXL4, FBXL5, FBXL7, FBXL8, FBXO10, FBXO11, FBXO15, FBXO17, FBXO2, FBXO21, FBXO22, FBXO27, FBXO30, FBXO31, FBXO32, FBXO4, FBXO40, FBXO41, FBXO44, FBXO6, FBXO7, FBXO9, FBXW10, FBXW11, FBXW12, FBXW2, FBXW4, FBXW5, FBXW7, FBXW8, FBXW9, FEM1A, FEM1B, FEM1C, GAN, KBTBD13, KBTBD6, KBTBD7, KBTBD8, KCTD6, KCTD7, KEAP1, KLHL11, KLHL13, KLHL2, KLHL20, KLHL21, KLHL22, KLHL25, KLHL3, KLHL41, KLHL42, KLHL5, KLHL9, LMO7, LRR1, LRRC41, NEURL2, RBBP5, RBBP7, RNF7, SKP1, SKP2, SOCS2, SOCS3, SOCS5, SOCS6, SPSB1, SPSB2, SPSB3, SPSB4, TULP4, VHL, WDR5, WDTC1, WSB1, WSB2, ZBTB16.
COPS7B is acted on by [activation] ACTB, ACTL6A, ACTR5, ACTR8, INO80, INO80B, INO80C, INO80D, INO80E, MCRS1, NFRKB, RUVBL1, TFPT, YY1.
COPS7B is functionally linked, without direction, to [same complex, shared input] STON2, TOR1A.
COPS7B is functionally linked, without direction, to [same complex] COPS2, COPS3, COPS4, COPS5, COPS6, COPS8, GPS1.
COPS7B is functionally linked, without direction, to [shared input] CCNH, CDK7, CETN2, ERCC2, ERCC3, ERCC6, GTF2H1, GTF2H2, GTF2H3, GTF2H4, GTF2H5, MNAT1, POLR2A, POLR2B, POLR2C, POLR2D, POLR2E, POLR2F, POLR2G, POLR2H, POLR2I, POLR2J, POLR2K, POLR2L, RAD23B, XPC.